Curated chemical-gene interactions, Comparative Toxicogenomics Database
Organism: Oryctolagus cuniculus

The compound results in decreased activity of protein:
- ACE (PMID 16390204)

Compound: gallocatechol (MeSH C057580)
